The signaling pathway involved in the effect of FTY720P on the activity of the Na+/K+ ATPase
Signaling pathway involved in the inhibitory effect of FTY720P on the Na+/K+ ATPase in HepG2 cells. Nadine Al Alam, et al. J Cell Commun Signal. 2017 Dec;11(4):309-316. PMC5704036, F6
